Caption: Loss of EC-FAK induces chemosensitivity in malignant cells via the regulation of angiocrine factors. A, wild-type endothelial cells (EC). Upon DNA damage, EC-FAK induces () activation of the NF-κB pathway causing () increased translocation of the NF-κB subunit p65 into the nucleus and () elevated cytokine transcription and secretion. This increase in cytokine secretion by tumor-associated endothelial cells creates a chemoresistant niche protecting tumor cells from DNA damage. B, FAK-null ECs: In contrast, upon DNA damage in EC-Fak–null mice with established tumors, () NF-κB activity is reduced () inhibiting p65 translocation into the nucleus, thus () decreasing cytokine transcription and secretion. Thus, loss of EC-Fak reduces the angiocrine signal that protects malignant cells from DNA damage. How other pathways, including NOTCH–JAG1 or TP53, affect angiocrine signaling controlled by FAK is currently unknown.
Paper: Molecular Pathways: Endothelial Cell FAK—A Target for Cancer Treatment. Marina Roy-Luzarraga, et al. Clin Cancer Res. ;22(15):3718-3724. PMC5386133, Figure 1
Pathway figure: Loss of EC-FAK induces chemosensitivity in malignant cells via the regulation of angiocrine factors
